Organism: Homo sapiens
Source: DisGeNet, disease

Members (8):
- CAVIN2, ECE1, EDN3, EDNRB, GDNF, NRG1, RET, UTP25

Category: Aganglionosis, Rectosigmoid Colon